# SO2282 regulon

Organism: Shewanella pealeana ATCC 700345
Source: RegPrecise 3
Regulator type: Transcription factor
Size: 2 genes in 2 operons
Method: comparative genomics reconstruction; positions are relative to the first gene's start codon

Regulated operons:
Operon PF01810
  Sites: AATTGTACC-(1)-ATAACAATA at -176 (score 7.7); TATTGTACT-(0)-CATACAATT at -97 (score 8.1)
  PF01810 (Spea_2526): Transporter, LysE family
Operon SO2282
  Sites: AATTGTATG-(0)-AGTACAATA at -85 (score 8.1); TATTGTTAT-(1)-GGTACAATT at -7 (score 7.7)
  SO2282 (Spea_2527): Transcriptional regulator, GntR family

Biological process: Metabolite transport
Regulator family: GntR/MocR
Regulator locus tag: Spea_2527
Regulog: SO2282 - Shewanellaceae
